(+)-Maackiain (cpd14946) in ModelSEED biochemistry

formula C16H12O5, charge 0, mass 284.0; SMILES Oc1ccc2c(c1)OC[C@@H]1c3cc4c(cc3O[C@H]21)OCO4; InChIKey HUKSJTUUSUGIDC-BDJLRTHQSA-N

KEGG C16229; MetaCyc CPD-4462

Formed in:
- NADPH + H+ + (+)-Sophorol => H2O + NADP + (+)-Maackiain (rxn07562, EC 1.1.1.246)
- (-)-Maackiain <=> (+)-Maackiain (rxn23766)
Consumed in:
- (+)-Maackiain => (+)-6a-Hydroxymaackiain (rxn07563)
- NADPH + O2 + H+ + (+)-Maackiain => H2O + NADP + (+)-6a-Hydroxymaackiain (rxn23960)
- O2 + (+)-Maackiain + Reduced flavin <=> H2O + H+ + Flavin + (+)-6a-Hydroxymaackiain (rxn47277)